# Mepindolol (INN)
KEGG drug D07181

Properties
* Formula: C15H22N2O2
* Exact mass: 262.1681
* Mol weight: 262.3474

Efficacy
* Antiglaucoma, beta-Adrenergic receptor antagonist

Targets
* ADRB

Pathways of the targets
* Calcium signaling pathway (hsa04020)
* cGMP-PKG signaling pathway (hsa04022)
* cAMP signaling pathway (hsa04024)
* Neuroactive ligand-receptor interaction (hsa04080)
* Adrenergic signaling in cardiomyocytes (hsa04261)

Interactions
* Drug interaction

Class
* Cardiovascular agent
* DG01466  Adrenergic receptor antagonist
* DG01464  beta-Adrenergic receptor antagonist
* DG01461  beta1-Adrenergic receptor antagonist
* DG01462  beta2-Adrenergic receptor antagonist
* DG01463  beta3-Adrenergic receptor antagonist

Classification
* Anatomical Therapeutic Chemical (ATC) classification > C CARDIOVASCULAR SYSTEM > C07 BETA BLOCKING AGENTS > C07A BETA BLOCKING AGENTS > C07AA Beta blocking agents, non-selective > C07AA14 Mepindolol
* Target-based classification of drugs > G Protein-coupled receptors > Rhodopsin family > Adrenaline > ADRB

Comment
* Propranolol derivative
* ATC code: C07AA14

Cross-references
* CAS: 23694-81-7
* PubChem: 51091519
* ChEMBL: CHEMBL65717
* LigandBox: D07181
* NIKKAJI: J20.368H
